# BCAN
Organism: Homo sapiens
Protein name: Brevican core protein

Receptors in cell-cell communication lists:
EGFR (Epidermal growth factor receptor): listed by CellTalkDB, EMBRACE (via LIANA), LIANA consensus, LRdb, NicheNet v2, OmniPath ligrecextra, Ramilowski 2015, iTALK; putative; PMID 32196115
NRCAM (Neuronal cell adhesion molecule): listed by CellTalkDB, EMBRACE (via LIANA), LIANA consensus, LRdb, NicheNet v2, OmniPath ligrecextra, Ramilowski 2015, iTALK; putative; PMID 32196115